Ortholog: small nucleolar RNA SNR73
KEGG ortholog K26463
Symbol: SNR73

[Genes in model organisms]
* Saccharomyces cerevisiae (budding yeast): SNR73
